# UDP-alpha-D-xylose:kaempferol 3-O-D-xylosyltransferase
KEGG reaction R10609

[Equation]
UDP-D-xylose + Kaempferol <=> UDP + Kaempferol 3-O-beta-D-xyloside

[Compounds]
UDP (C00015, C9H14N2O12P2)
UDP-D-xylose (C00190, C14H22N2O16P2)
Kaempferol (C05903, C15H10O6)
Kaempferol 3-O-beta-D-xyloside (C20727, C20H18O10)

[Substrate-product pairs]
UDP / UDP-D-xylose (RC00005)
Kaempferol / Kaempferol 3-O-beta-D-xyloside (RC00171)

[Enzymes]
kaempferol 3-O-xylosyltransferase (EC 2.4.2.56)

[Cross-references]
RHEA: 22247
